willardiine and isowillardiine biosynthesis

Source: MetaCyc pathway diagram

Processes:
1. O-acetyl-L-serine + uracil => acetate + L-willardiine + H+
   catalysed by: isowillardiine synthase / willardiine synthase (needs or is activated by PLP) (inhibited by L-isowillardiine, potassium cyanide, hydroxylamine, L-willardiine, PLP, uracil, p-chloromercuribenzoate, tris-hydrochloride)
2. uracil + O-acetyl-L-serine => H+ + L-isowillardiine + acetate
   catalysed by: isowillardiine synthase / willardiine synthase (needs or is activated by PLP) (inhibited by tris-hydrochloride, L-willardiine, p-chloromercuribenzoate, PLP, potassium cyanide, L-isowillardiine, uracil, hydroxylamine)

Identifier: PWY-5021
